DGD2, digalactosyldiacylglycerol synthase 2 (Arabidopsis thaliana)
============================================================

Lipid-related gene in the LIPID MAPS Proteome Database (LMP010138). Gene ID 827960. UniProt Q8W1S1.

Synonyms: digalactosyl diacylglycerol deficient 2; DIGALACTOSYLDIACYLGLYCEROL SYNTHASE; F6N23.24; F6N23_24
Alternate names: digalactosyldiacylglycerol synthase 2
EC Number: 2.4.1.241
Summary: encodes a UDP-galactose-dependent digalactosyldiacylglycerol(DGDG) synthase. Located in chloroplast outer membrane.
Catalytic Activity: UDP-alpha-D-galactose + 3-(beta-D-galactosyl)- 1,2-diacyl-sn-glycerol = UDP + 3-(alpha-D-galactosyl-(1->6)-beta- D-galactosyl)-1,2-diacyl-sn-glycerol.
Disruption Phenotype: No visible phenotype. {ECO:0000269 PubMed:14600212}.
Function: Involved in the synthesis of diacylglycerol galactolipids that are specifically found in thylakoid membranes. Specific for alpha-glycosidic linkages. {ECO:0000269 PubMed:11696551, ECO:0000269 PubMed:14600212}.
Induction: 30-fold up-regulation by phosphate deficiency. {ECO:0000269 PubMed:11696551, ECO:0000269 PubMed:14600212}.
Similarity: Belongs to the glycosyltransferase group 1 family. Glycosyltransferase 4 subfamily. {ECO:0000305}.
Subcellular Location: Plastid, chloroplast outer membrane {ECO:0000269 PubMed:14600212}.
Tissue Specificity: Expressed in leaves, flowers and roots, but not in stems and siliques. {ECO:0000269 PubMed:14600212}.
KEGG pathways: Glycerolipid metabolism; Metabolic pathways
BioCyc pathways: glycolipid biosynthesis
GO function: digalactosyldiacylglycerol synthase activity (IEA); UDP-galactosyltransferase activity (TAS); UDP-glycosyltransferase activity (IDA)
GO process: cellular response to phosphate starvation (IEP); glycolipid biosynthetic process (IDA)
GO component: chloroplast outer membrane (IDA)
Domains: Glycosyl transferase, family 1